MNXR96934: Chondroitin sulfate E transport, golgi to extracellular

Reaction: Chondroitin sulfate E (GalNAc4,6diS-GlcA) proteoglycan [side 1] = Chondroitin sulfate E (GalNAc4,6diS-GlcA) proteoglycan [side 2]
Mass and charge balanced. Transport between compartments.
Compounds:
- Chondroitin sulfate E (GalNAc4,6diS-GlcA) proteoglycan (MNXM6211; biggM:cspg_e)

The same reaction in each source database:
- BiGG CSPG_Et (Chondroitin sulfate E transport, golgi to extracellular): Chondroitin sulfate E (GalNAc4,6diS-GlcA) proteoglycan [extracellular] = Chondroitin sulfate E (GalNAc4,6diS-GlcA) proteoglycan [Golgi]
- BiGG CSPG_Etly (Chondroitin sulfate E transport, extracellular to lysosome): Chondroitin sulfate E (GalNAc4,6diS-GlcA) proteoglycan [lysosome] = Chondroitin sulfate E (GalNAc4,6diS-GlcA) proteoglycan [extracellular]
- BiGG EX_cspg_e_e (Chondroitin sulfate E (GalNAc4,6diS-GlcA) proteoglycan exchange): Chondroitin sulfate E (GalNAc4,6diS-GlcA) proteoglycan [model boundary] = Chondroitin sulfate E (GalNAc4,6diS-GlcA) proteoglycan [extracellular]
